Pathway figure: Assembly of the erythromycin macrolactone core by 6-deoxyerythronolide B synthase (DEBS)
Paper: Inversion of extender unit selectivity in the erythromycin polyketide synthase by acyltransferase domain engineering. Irina Koryakina, et al. ACS Chem Biol. ;12(1):114-123. PMC5347258, F1

Caption: Assembly of the erythromycin macrolactone core by 6-deoxyerythronolide B synthase (DEBS). (A) Organization of the DEBS PKS from the erythromycin biosynthetic pathway as an example of a type I PKS. (B) Production of erythronolide analogues via AT engineering. The extender unit specificity of a target AT (e.g. from the terminal DEBS module) needs to be manipulated in order to produce selectively-modified macrolactones. In this regard, an engineered PKS module needs to display substrate specificity orthogonal to that of the wild-type assembly line.
